Category: endothelial cell
Organism: Homo sapiens
Source: EMBRACE, flag

Members (219):
- A0A0C4DG17, A0A2R8YGI3, ABCA1, ACE, ACKR2, ACKR4, ACVRL1, ADAM10, ADAM15, ADCY9, ADIPOQ, ADIPOR1, ADM, ANGPT2, ANGPTL1, APCDD1, APLN, APLNR, APOD, APP, AQP1, ARF1, ART1, ASIP, AVP, BAMBI, BCAM, BDKRB2, BMP6, BMPR2, CALCRL, CATSPER1, CAV1, CCKBR, CCN1, CCN2, CCR10, CCR4, CD109, CD151, CD247, CD34, CD4, CD40, CD5, CD82, CD93, CDH2, CEL, CMKLR1
- CMKLR2, CNTNAP1, COL17A1, COL4A1, COL4A2, COL4A3, CP, CRHR2, CRLF1, CSF3, CXCL12, DHH, DLL4, DPP4, ECM1, EDN1, EFNA1, EFNA4, ENG, EPHA2, EPHB4, EPOR, ERBB3, ESAM, F10, F11R, F2, F2RL3, F7, FARP2, FAS, FBLN2, FCER1A, FGF18, FGF22, FGF7, FLT4, FN1, FZD10, FZD4, FZD6, GAST, GDF9, GHSR, GIP, GNAI2, GNB3, GP1BA, GPI, GPIHBP1
- GRP, H3BSR6, HBEGF, HCRT, HHIPL2, HRAS, HTR2A, ICAM2, ICAM5, IGFBP4, IL11, IL12RB1, IL15RA, IL23A, IL27RA, IL4, IL6, INHBA, INHBE, INSR, ITGA2, ITGA2B, ITGA3, ITGA5, ITGAE, ITGB1, JAG1, JAG2, KCNJ15, KDR, KITLG, KLB, KREMEN1, KREMEN2, LAMA4, LAMA5, LAMB2, LCN2, LEPR, LGR5, LIPC, LPAR4, LRP4, LRP5, LRP8, LSR, LTA, LTBR, LY6G5C, LY96
- MFNG, MMP2, MPL, NAMPT, NECTIN2, NID2, NOTCH4, NPFF, NPR1, NPR3, NTF4, OCLN, OLAH, OXT, PDAP1, PDGFD, PECAM1, PKM, PLA2G10, PLTP, PLXND1, PON2, PROCR, PTCH2, PTGDR2, PTGIR, PTMA, PTPRB, QDPR, RAMP2, RET, RHBDL2, RXFP4, S1PR1, S1PR4, SCARB1, SCARF1, SEMA3E, SEMA3G, SEMA6A, SERPINC1, SHBG, SLC40A1, SLC5A11, SOST, ST14, TAC4, TFRC, TG, TGFA
- TGFB2, TGFBR2, TGM2, THBD, TIE1, TIMP1, TMPRSS6, TNFRSF11B, TNFRSF13C, TNFRSF19, TNFRSF8, TNFRSF9, UNC5B, VANGL1, VEGFC, VIM, WNT16, ZNRF3, ZP3